CID2950007
Homo sapiens, Comparative Toxicogenomics Database, MeSH C581055

Interactions in context:
- CID2950007 results in decreased expression of and results in decreased activity of CDC42 protein (PMID 36112883)

Effects on cell and tissue processes:
- CID2950007 promotes the reaction [acteoside results in increased apoptotic process], in Esophagus, Cell Line, Tumor (PMID 36112883)
- CID2950007 promotes the reaction [acteoside results in decreased cell chemotaxis], in Esophagus, Cell Line, Tumor (PMID 36112883)
- CID2950007 promotes the reaction [acteoside results in decreased cell migration], in Esophagus, Cell Line, Tumor (PMID 36112883)
- CID2950007 promotes the reaction [acteoside results in decreased cellular metabolic process], in Esophagus, Cell Line, Tumor (PMID 36112883)
